NUMA1 (nuclear mitotic apparatus protein 1)
Signalling relations curated in SPIKE. Organism: Homo sapiens.

- Upstream: CASP6 inhibits (-) NUMA1 by proteolytic processing [Lin 2007, PMID 17401638] [Hirata 1998, PMID 9463409]
- Upstream: CASP3 inhibits (-) NUMA1 by proteolytic processing [Hirata 1998, PMID 9463409] [Lin 2007, PMID 17401638]
- Upstream: ATM regulates (effect not stated) NUMA1 by phosphorylation. Shelly [Matsuoka 2007, PMID 17525332]
- Upstream: ATR regulates (effect not stated) NUMA1 by phosphorylation. Stokes et al (Comb Lab) [Stokes 2007, PMID 18077418]
- Downstream: NUMA1 inhibits (-) nuclear fragmentation [Lin 2007, PMID 17401638]
- Interacts with: GNAI1 (Y2H) [PMID 17145710]; GPSM2 (Y2H) [PMID 15537540, 17145710]; YWHAZ [PMID 15161933]; HSP90AB1 (IP) [PMID 16263121]; ALK (Y2H) [PMID 17145710]; EPB41L2 (IP) [PMID 16713569]